Possible Homo sapiens genes, matched automatically to the figure's text: SRF, MTOR, ERBB4, HIF1A

Caption: Pathways affecting CM maturation. Summary of factors show to activate or suppress individual aspects of maturation. Factors that promote maturation and those that block maturation are shown. Acronyms: GR, glucocorticoid receptor; THR, rhryoid hormone receptor; PGC1, Peroxisome Proliferator-activated receptor-γ coactivator 1; ERR, estrogen-related receptor; SRF, serum response factor; mTOR, mechanistic target of rapamycin; ErbB4, epidermal growth factor receptor; HIF1a, hypoxia induced factor 1α; Wnt, Wnt singaling pathway.
Paper: Maturing heart muscle cells: Mechanisms and transcriptomic insights. Sean A. Murphy, et al. Semin Cell Dev Biol. ;119:49-60. PMC8653577, F2
Pathway figure: Maturing heart muscle cells: Mechanisms and transcriptomic insights
